References for The High-Density Elastomeric Cl- Nanochannel (HDE-ClNC) Family (TC 1.D.309)
============================================================

Li, C., P. Liu, Y. Zhi, Y. Zhai, Z. Liu, L. Gao, and L. Jiang. (2023). Ultra-mechanosensitive Chloride Ion Transport through Bioinspired High-Density Elastomeric Nanochannels. J. Am. Chem. Soc. 145: 19098-19106.